Regulon: SdaR regulon
Organism: Ralstonia eutropha JMP134
Source: RegPrecise 3
Regulator type: Transcription factor
Size: 2 genes in 1 operons
Method: comparative genomics reconstruction; positions are relative to the first gene's start codon
Biological process: Glucuronate utilization; Glucarate utilization; Galactarate utilization
Regulator family: GntR/Others
Regulator locus tag: Reut_A1260
Regulog: SdaR - Ralstonia

Regulated operons:
- sdaR-COG579. Site: AATCTGTCTGACAGCCT at -34 (score 5.7). Genes: sdaR (Reut_A1260): Predicted regulator of D-glucarate/D-galactarate utilization, GntR family; COG579 (Reut_A1259): 2-hydroxyglutarate dehydrogenase.
